Oxidative phosphorylation in Trypanosoma brucei brucei

Class: Energy metabolism

Member: Cytochrome c oxidase subunit 1, gene COXI, UniProt P04371, EC 7.1.1.9
  4 Fe(II)-[cytochrome c] + O2 + 8 H(+)(in) => 4 Fe(III)-[cytochrome c] + 2 H2O + 4 H(+)(out) [RHEA:11436]
  Cofactors: heme, Cu cation
  Location: Mitochondrion inner membrane; Multi-pass membrane protein
  Evidence for the pathway: by similarity
